Glycyrrhizic Acid
Rattus norvegicus, Comparative Toxicogenomics Database, MeSH D019695

Glycyrrhizic Acid results in increased expression of mRNA:
- Abcb1a, Abcb1b, Cyp3a2, Cyp3a23-3a1 (PMID 38448046)

Glycyrrhizic Acid results in increased expression of protein:
- Abcb1a, Abcb1b, Cyp3a2, Cyp3a23-3a1 (PMID 38448046)

Glycyrrhizic Acid results in decreased expression of mRNA:
- Cyp11b2, Hsd11b2 (PMID 10474021)

Interactions in context:
- Glycyrrhizic Acid inhibits the reaction [Carbon Tetrachloride results in increased expression of ACACA mRNA] (PMID 31918260)
- Glycyrrhizic Acid inhibits the reaction [Fusaric Acid results in decreased expression of ACHE protein] (PMID 31150628)
- Glycyrrhizic Acid inhibits the reaction [Sodium Nitrite results in increased expression of ACTA2 protein] (PMID 33030083)
- Glycyrrhizic Acid inhibits the reaction [TGFB1 protein results in increased expression of ACTA2 protein] (PMID 39800143)
- Glycyrrhizic Acid inhibits the reaction [Doxorubicin results in increased phosphorylation of AKT1 protein] (PMID 32525084)
- Glycyrrhizic Acid inhibits the reaction [Doxorubicin results in increased expression of and results in increased secretion of ALB protein] (PMID 19558898)
- Glycyrrhizic Acid inhibits the reaction [Gentamicins results in decreased expression of AQP2 protein] (PMID 12969435)
- Glycyrrhizic Acid inhibits the reaction [Fusaric Acid results in decreased expression of BDNF protein] (PMID 31150628)
- Glycyrrhizic Acid inhibits the reaction [Benzo(a)pyrene results in increased activity of CASP2 protein] (PMID 22051199)
- Glycyrrhizic Acid inhibits the reaction [Benzo(a)pyrene results in increased activity of CASP3 protein] (PMID 22051199)
- Glycyrrhizic Acid inhibits the reaction [Fusaric Acid results in decreased expression of CASP3 protein] (PMID 31150628)
- Glycyrrhizic Acid inhibits the reaction [Benzo(a)pyrene results in increased activity of CASP6 protein] (PMID 22051199)
- Glycyrrhizic Acid inhibits the reaction [Benzo(a)pyrene results in increased activity of CASP8 protein] (PMID 22051199)
- Glycyrrhizic Acid inhibits the reaction [Benzo(a)pyrene results in increased activity of CASP9 protein] (PMID 22051199)
- Glycyrrhizic Acid inhibits the reaction [Doxorubicin results in increased expression of and results in increased secretion of CCN2 protein] (PMID 19558898)
- Glycyrrhizic Acid inhibits the reaction [Doxorubicin results in increased expression of CCN2 mRNA] (PMID 19558898)
- Glycyrrhizic Acid inhibits the reaction [Doxorubicin results in increased expression of CCN2 protein] (PMID 19558898)
- Glycyrrhizic Acid inhibits the reaction [Sodium Nitrite results in increased expression of CD68 protein] (PMID 33030083)
- Glycyrrhizic Acid inhibits the reaction [Doxorubicin results in increased expression of and results in increased secretion of COL4A1 protein] (PMID 19558898)
- Glycyrrhizic Acid inhibits the reaction [Doxorubicin results in increased expression of COL4A1 protein] (PMID 19558898)
- Glycyrrhizic Acid inhibits the reaction [Carbon Tetrachloride results in increased expression of CPT1A mRNA] (PMID 31918260)
- Glycyrrhizic Acid inhibits the reaction [Benzo(a)pyrene results in decreased activity of EPHX2 protein] (PMID 22051199)
- Glycyrrhizic Acid inhibits the reaction [Doxorubicin results in increased expression of and results in increased secretion of FN1 protein] (PMID 19558898)
- Glycyrrhizic Acid inhibits the reaction [Carbon Tetrachloride results in increased secretion of GOT1 protein] (PMID 31918260)
- Glycyrrhizic Acid inhibits the reaction [Carbon Tetrachloride results in increased secretion of GPT protein] (PMID 31918260)
- Glycyrrhizic Acid inhibits the reaction [[lipopolysaccharide, E coli O55-B5 co-treated with BCG Vaccine] results in increased activity of GPT protein] (PMID 19196740)
- Glycyrrhizic Acid inhibits the reaction [Doxorubicin results in increased expression of HMGB1 protein] (PMID 32525084)
- Glycyrrhizic Acid inhibits the reaction [Sodium Nitrite results in increased expression of IL1B protein] (PMID 33030083)
- Glycyrrhizic Acid inhibits the reaction [Chlorpyrifos results in increased expression of IL6 mRNA] (PMID 26524701)
- Glycyrrhizic Acid inhibits the reaction [Chlorpyrifos results in increased expression of IL6 protein] (PMID 26524701)
- [Glycyrrhizic Acid co-treated with bafilomycin A1] results in increased lipidation of MAP1LC3B protein (PMID 32525084)
- Glycyrrhizic Acid inhibits the reaction [Doxorubicin results in increased expression of and results in increased lipidation of MAP1LC3B protein] (PMID 32525084)
- Glycyrrhizic Acid inhibits the reaction [Doxorubicin results in increased lipidation of MAP1LC3B protein] (PMID 32525084)
- Glycyrrhizic Acid inhibits the reaction [Doxorubicin results in increased phosphorylation of MTOR protein] (PMID 32525084)
- Glycyrrhizic Acid inhibits the reaction [Carbon Tetrachloride results in increased expression of PPARA mRNA] (PMID 31918260)
- Glycyrrhizic Acid inhibits the reaction [Benzo(a)pyrene affects the localization of RELA protein] (PMID 22051199)
- Glycyrrhizic Acid inhibits the reaction [Chlorpyrifos results in increased phosphorylation of RELA protein] (PMID 26524701)
- Glycyrrhizic Acid inhibits the reaction [Glucose results in decreased expression of SIRT1 protein] (PMID 25162824)
- Glycyrrhizic Acid inhibits the reaction [Glucose results in decreased expression of SOD2 protein] (PMID 25162824)
- Glycyrrhizic Acid affects the reaction [Doxorubicin results in increased expression of SQSTM1 protein] (PMID 32525084)
- Glycyrrhizic Acid inhibits the reaction [Carbon Tetrachloride results in increased expression of SREBF1 mRNA] (PMID 31918260)
- Glycyrrhizic Acid inhibits the reaction [Doxorubicin results in increased expression of and results in increased secretion of TGFB1 protein] (PMID 19558898)
- Glycyrrhizic Acid inhibits the reaction [Doxorubicin results in increased expression of TGFB1 mRNA] (PMID 19558898)
- Glycyrrhizic Acid inhibits the reaction [Doxorubicin results in increased expression of TGFB1 protein] (PMID 19558898)
- Glycyrrhizic Acid inhibits the reaction [Glucose results in increased expression of TGFB1 protein] (PMID 25162824)
- Glycyrrhizic Acid inhibits the reaction [Sodium Nitrite results in increased expression of TGFB1 protein] (PMID 33030083)
- Glycyrrhizic Acid inhibits the reaction [TGFB1 protein results in decreased expression of TJP1 protein] (PMID 39800143)
- Glycyrrhizic Acid inhibits the reaction [Chlorpyrifos results in increased expression of TNF mRNA] (PMID 26524701)
- Glycyrrhizic Acid inhibits the reaction [Chlorpyrifos results in increased expression of TNF protein] (PMID 26524701)
- Glycyrrhizic Acid inhibits the reaction [Sodium Nitrite results in increased expression of TNF protein] (PMID 33030083)

Effects on cell and tissue processes:
- Glycyrrhizic Acid inhibits the reaction [titanium dioxide results in increased apoptotic process], in Liver (PMID 25016076)
- Glycyrrhizic Acid inhibits the reaction [Glucose results in increased cell population proliferation], in Kidney Tubules, Proximal, Cell Line (PMID 25162824)
- Glycyrrhizic Acid inhibits the reaction [Doxorubicin results in decreased cellular metabolic process], in Heart, Myoblasts, Cell Line (PMID 32525084)
- Glycyrrhizic Acid inhibits the reaction [Fusaric Acid results in increased cellular response to DNA damage stimulus], in Brain, Hippocampus (PMID 31150628)
- Glycyrrhizic Acid inhibits the reaction [Sodium Nitrite results in increased collagen fibril organization], in Lung (PMID 33030083)
- Glycyrrhizic Acid inhibits the reaction [Sodium Nitrite results in increased collagen fibril organization], in Salivary Glands (PMID 33030083)
- Glycyrrhizic Acid inhibits the reaction [[Doxorubicin affects creatinine metabolic process] which results in increased abundance of Creatinine], in Serum (PMID 19558898)
- Glycyrrhizic Acid inhibits the reaction [[Sodium Nitrite results in increased detection of oxidative stress] which results in decreased abundance of Glutathione], in Lung (PMID 33030083)
- Glycyrrhizic Acid inhibits the reaction [[Sodium Nitrite results in increased detection of oxidative stress] which results in decreased abundance of Glutathione], in Salivary Glands (PMID 33030083)
- Glycyrrhizic Acid inhibits the reaction [[Sodium Nitrite results in increased detection of oxidative stress] which results in increased abundance of Malondialdehyde], in Lung (PMID 33030083)
- Glycyrrhizic Acid inhibits the reaction [[Sodium Nitrite results in increased detection of oxidative stress] which results in increased abundance of Malondialdehyde], in Salivary Glands (PMID 33030083)
- Glycyrrhizic Acid inhibits the reaction [titanium dioxide results in increased detection of oxidative stress], in Liver (PMID 25016076)
- Glycyrrhizic Acid inhibits the reaction [Fusaric Acid results in increased dopamine biosynthetic process], in Brain, Hippocampus (PMID 31150628)
- Glycyrrhizic Acid inhibits the reaction [Fusaric Acid results in increased gamma-aminobutyric acid biosynthetic process], in Brain, Hippocampus (PMID 31150628)
- Glycyrrhizic Acid inhibits the reaction [titanium dioxide results in decreased glutathione peroxidase activity], in Liver (PMID 25016076)
- Glycyrrhizic Acid inhibits the reaction [Fusaric Acid results in increased histamine biosynthetic process], in Brain, Hippocampus (PMID 31150628)
- Glycyrrhizic Acid inhibits the reaction [Carbon Tetrachloride results in increased inflammatory response], in Liver (PMID 31918260)
- Glycyrrhizic Acid inhibits the reaction [[Sodium Nitrite results in increased inflammatory response] which results in increased expression of IL1B protein], in Lung (PMID 33030083)
- Glycyrrhizic Acid inhibits the reaction [[Sodium Nitrite results in increased inflammatory response] which results in increased expression of IL1B protein], in Salivary Glands (PMID 33030083)
- Glycyrrhizic Acid inhibits the reaction [[Sodium Nitrite results in increased inflammatory response] which results in increased expression of TNF protein], in Lung (PMID 33030083)
- Glycyrrhizic Acid inhibits the reaction [[Sodium Nitrite results in increased inflammatory response] which results in increased expression of TNF protein], in Salivary Glands (PMID 33030083)
- Glycyrrhizic Acid inhibits the reaction [[Sodium Nitrite results in increased leukocyte migration involved in inflammatory response] which results in increased expression of CD68 protein], in Lung (PMID 33030083)
- Glycyrrhizic Acid inhibits the reaction [[Sodium Nitrite results in increased leukocyte migration involved in inflammatory response] which results in increased expression of CD68 protein], in Salivary Glands (PMID 33030083)
- Glycyrrhizic Acid inhibits the reaction [[Doxorubicin affects lipid catabolic process] which results in increased abundance of Malondialdehyde], in Heart, Myoblasts, Cell Line (PMID 32525084)
- Glycyrrhizic Acid inhibits the reaction [Fusaric Acid results in increased lipid catabolic process], in Brain, Hippocampus (PMID 31150628)
- Glycyrrhizic Acid inhibits the reaction [Carbon Tetrachloride results in increased lipid droplet formation], in Liver (PMID 31918260)
- Glycyrrhizic Acid inhibits the reaction [Fusaric Acid results in increased locomotion involved in locomotory behavior] (PMID 31150628)
- Glycyrrhizic Acid inhibits the reaction [Doxorubicin results in increased mitochondrial depolarization], in Heart, Myoblasts, Cell Line, Mitochondrial Membranes (PMID 32525084)
- Glycyrrhizic Acid inhibits the reaction [Fusaric Acid results in increased nitric-oxide synthase activity], in Brain, Hippocampus (PMID 31150628)
- Glycyrrhizic Acid inhibits the reaction [[perfluorooctane sulfonic acid results in increased secretion of Biological Factors] which results in increased positive regulation of cell population proliferation], in Hepatic Stellate Cells, Cell Line, Transformed (PMID 34990082)
- Glycyrrhizic Acid inhibits the reaction [[Doxorubicin results in increased positive regulation of cholesterol biosynthetic process] which results in increased abundance of Cholesterol], in Serum (PMID 19558898)
- Glycyrrhizic Acid inhibits the reaction [Doxorubicin results in increased positive regulation of macrophage proliferation], in Kidney Cortex (PMID 19558898)
- Glycyrrhizic Acid inhibits the reaction [[Doxorubicin affects reactive oxygen species metabolic process] which results in increased abundance of Reactive Oxygen Species], in Heart, Myoblasts, Cell Line (PMID 32525084)
- Glycyrrhizic Acid inhibits the reaction [[Carbon Tetrachloride affects regulation of cholesterol metabolic process] which results in increased abundance of Cholesterol], in Serum (PMID 31918260)
- Glycyrrhizic Acid inhibits the reaction [[Carbon Tetrachloride affects regulation of cholesterol metabolic process] which results in increased abundance of Cholesterol, HDL], in Serum (PMID 31918260)
- Glycyrrhizic Acid inhibits the reaction [[Carbon Tetrachloride affects regulation of cholesterol metabolic process] which results in increased abundance of Cholesterol, LDL], in Serum (PMID 31918260)
- Glycyrrhizic Acid inhibits the reaction [[Carbon Tetrachloride affects regulation of triglyceride metabolic process] which results in increased abundance of Triglycerides], in Serum (PMID 31918260)
- Glycyrrhizic Acid inhibits the reaction [Fusaric Acid results in decreased serotonin biosynthetic process], in Brain, Hippocampus (PMID 31150628)
- Glycyrrhizic Acid inhibits the reaction [[Fusaric Acid results in decreased serotonin biosynthetic process] which results in increased abundance of Hydroxyindoleacetic Acid], in Brain, Hippocampus (PMID 31150628)
- Glycyrrhizic Acid inhibits the reaction [Doxorubicin results in increased superoxide dismutase activity], in Serum (PMID 32525084)
- Glycyrrhizic Acid inhibits the reaction [Fusaric Acid results in decreased superoxide dismutase activity], in Brain, Hippocampus (PMID 31150628)
- Glycyrrhizic Acid inhibits the reaction [titanium dioxide results in decreased superoxide dismutase activity], in Liver (PMID 25016076)
